MNXR145286: INORGPYROPHOSPHAT-RXN

Reaction: diphosphate (MNXM11) = 2 phosphate (MNXM9)
Not balanced or not checked.

The same reaction in each source database:
- ModelSEED rxn11226 (INORGPYROPHOSPHAT-RXN; inorganic pyrophosphatase; reac_445): PPi = 2 Phosphate
